Geraniol degradation in Kluyveromyces marxianus
Subsystem of Kluyveromyces_marxianus-GEM, a genome-scale metabolic model of Kluyveromyces marxianus. It holds 2 reactions and 2 genes.

1. 3-hydroxy-5-methylhex-4-enoyl-CoA hydro-lyase, EC 4.2.1.17
   (2E)-5-methylhexa-2,4-dienoyl-CoA + H2O ⇌ 3-hydroxy-5-methylhex-4-enoyl-CoA  (cytoplasm)
   Genes: FOX2

2. 3-hydroxy-5-methylhex-4-enoyl-CoA:NAD+ oxidoreductase, EC 1.1.1.35
   3-hydroxy-5-methylhex-4-enoyl-CoA + NAD ⇌ 5-methyl-3-oxo-4-hexenoyl-CoA + H+ + NADH  (cytoplasm)
   Genes: FOX2 or KLMA_30357